Organism: Homo sapiens

Complexes listed under this subunit:
[this subunit] x2 [PDB; PDB:8a3o]
[this subunit] x2, PPP1R21 x2, GATD1 x4 [PDB; PDB:7nd2]
FERRY RAB5 effector complex: [this subunit], PPP1R21, GATD1, TBCK, FERRY3 [ComplexPortal, hu.MAP; PMID 37267905, 37267906, 14755292; PDB:7ND2]

Subunit: CRYZL1